Pathway: CMP-3-deoxy-D-manno-octulosonate biosynthesis
Organism: Vibrio vulnificus (strain YJ016)

Class: Nucleotide-sugar biosynthesis

Sub-pathway: CMP-3-deoxy-D-manno-octulosonate from 3-deoxy-D-manno-octulosonate and CTP
Step 1 of 1: 3-deoxy-manno-octulosonate cytidylyltransferase, gene kdsB (VV2353), UniProt Q7MJ10, EC 2.7.7.38
  3-deoxy-alpha-D-manno-oct-2-ulosonate + CTP = CMP-3-deoxy-beta-D-manno-octulosonate + diphosphate [RHEA:23448]
  Location: Cytoplasm
  Function: Activates KDO (a required 8-carbon sugar) for incorporation into bacterial lipopolysaccharide in Gram-negative bacteria.
  Evidence for the pathway: by sequence model
